pucJ to pucM operon
Bacillus subtilis 168, SubtiWiki

Genes in order:
1. pucJ (BSU_32430): uric acid permease
2. pucK (BSU_32440): uric acid permease
3. pucL (BSU_32450): uricase
4. pucM (BSU_32460): uricase

Activated by: pucR, tnrA
Auto-repression: pucR
Sigma factor: sigA
